Caption: PK/ADA model for immunogenicity by Chirmule et al., 2012 and Perez Ruixo et al., 2013. This model acts as a base model to mechanistically describe the impact of immunogenicity, that is, anti‐drug antibodies (ADA), on therapeutic protein (TP) pharmacokinetics (PK). It depicts (a) PK of a TP described by two‐compartment model with intravenous/subcutaneous administration of TP dose (D), amount of the TP in the central and peripheral compartment (TP1 and TP2, respectively), intercompartmental transfer rate constant K distribution,12 and K distribution,21, and a first‐order linear elimination pathway from the central compartment (represented by elimination rate constant K elimination) representing proteolytic degradation, (b) the effect of an unwanted immunogenic response to the TP that results in ADA formation. The circulating concentration of the ADA is determined by a homeostatic equilibrium between its formation rate (K synthesis) and a catabolic turnover process (rate constant K degradation). The ADA forms an immune complex with the TP (ADA‐TP), leading to subsequent degradation of the immune complex which constitutes an additional clearance pathway for the TP (represented by elimination rate constant K complex). The dynamic equilibrium for the formation of the resulting ADA‐TP complex is determined through the association rate constant K on and the dissociation rate constant K off
Paper: Mechanism‐Based Modeling Approaches to Quantify the Effect of Immunogenicity on the Pharmacokinetics of Therapeutic Proteins in Drug Development. Paridhi Gupta, et al. CPT Pharmacometrics Syst Pharmacol. 2025 Sep;14(9). PMC12439280, F1
Pathway figure: PK/ADA model for immunogenicity by Chirmule et al
